# Purine salvage

Organism: Bacteria and Archaea
Source: COG database 2024

Orthologous groups:
- XapA: Purine nucleoside phosphorylase (COG0005; category nucleotide transport and metabolism; PDB 1YQQ)
- Apt: Adenine/guanine phosphoribosyltransferase or related PRPP-binding protein (COG0503; category nucleotide transport and metabolism; PDB 1QB7)
- HptA: Hypoxanthine-guanine phosphoribosyltransferase (COG0634; category nucleotide transport and metabolism; PDB 1G9S)
- DeoD: Purine-nucleoside phosphorylase (COG0813; category nucleotide transport and metabolism; PDB 1A69)
- Hpt1: Hypoxanthine phosphoribosyltransferase (COG2236; category coenzyme transport and metabolism; PDB 2JKZ)
